An enzyme

Name of this enzyme: Deleted entry
EC 1.3.1.127
